MNXR204070: reaction in the MetaNetX namespace

Reaction: heptaglutamyl folate (DHF) [side 1] = heptaglutamyl folate (DHF) [side 2]
Mass and charge balanced. Transport between compartments.
Compounds:
- heptaglutamyl folate (DHF) (MNXM1560298; vmhM:7dhf), C49H55N13O24, charge -8, SMILES [H]/N=C1\N=C([O-])C2=C(NCC(CNC3=CC=C(C(=O)N(C(=O)CCC(N)C(=O)[O-])C(C(=O)CCC(N)C(=O)[O-])(C(=O)OC(=O)CCC(N)C(=O)[O-])C(C(=O)CCC(N)C(=O)[O-])(C(=O)CCC(N)C(=O)[O-])C(C(=O)[O-])C(=O)CCC(N)C(=O)[O-])C=C3)=N2)N1

The same reaction in each source database:
- VMH 7DHFtl: heptaglutamyl folate (DHF) [cytosol] => heptaglutamyl folate (DHF) [lysosome]
- VMH 7DHFtm: heptaglutamyl folate (DHF) [mitochondrion] => heptaglutamyl folate (DHF) [cytosol]
